Organism: Homo sapiens

Complexes listed under this subunit:
- H3C1 x2 [PDB; PDB:4yhp]
- H3C1, CHD4 [PDB; PDB:2l75]
- ATRX, H3C1 [PDB; PDB:2lbm]
- CBX5, H3C1 [PDB; PDB:3fdt]
- PHF2, H3C1 [PDB; PDB:3kqi]
- H3C1, BRD3 [PDB; PDB:5hjc]
- H3C1, CDY1 [PDB; PDB:6v41]
- KDM6A, H3C1 [PDB; PDB:3avr]
- H3C1, PHF19 [PDB; PDB:4bd3]
- H3C1, KDM1B [PDB; PDB:4fwf]
- H3C1, DIDO1 [PDB; PDB:4l7x]
- KDM4B, H3C1 [PDB; PDB:4lxl]
- H3C1, BCL9L [PDB; PDB:4up0]
- H3C1, PHF20 [PDB; PDB:5tbn]
- H3C1, SIRT3 [PDB; PDB:8hly]
- H3C1, ZCWPW1 [PDB; PDB:2rr4]
- H3C1, HDGFL2 [PDB; PDB:3qj6]
- H3C1, CREBBP [PDB; PDB:5gh9]
- TRIM66, H3C1 [PDB; PDB:6ieu]
- H3C1, CBX3 x2 [PDB; PDB:5t1i]
- H3C1, ZCWPW2 x3 [PDB; PDB:4z0r]
- H3C1 x2, ING4 x2 [PDB; PDB:2vnf]
- HLA-C, B2M, H3C1 [PDB; PDB:5vge]
- H3C1 x2, MTF2 x2 [PDB; PDB:5xfr]
- H3C1 x2, SETD7 x2 [PDB; PDB:1o9s]
- H3C1 x2, KDM4D x2 [PDB; PDB:4hon]
- H3C1 x2, SPIN4 x2 [PDB; PDB:4uy4]
- H3C1 x2, SIRT2 x2 [PDB; PDB:4y6l]
- BRPF1 x2, H3C1 x2 [PDB; PDB:5ffv]
- H3C1 x2, TNPO1 x2 [PDB; PDB:5j3v]
- H3C1 x2, BAZ2A x4 [PDB; PDB:5t8r]
- H3C1 x2, KAT6B x2 [PDB; PDB:5u2j]
- MLLT10 x2, H3C1 x2 [PDB; PDB:5dah]
- H3C1 x4, SPIN2B x4 [PDB; PDB:5lug]
- TNRC18 x2, H3C1 x2 [PDB; PDB:8ds8]
- H3C1 x4, MPHOSPH8 x4 [PDB; PDB:3qo2]
- H3C1, ZZZ3 [PDB; PDB:6e83, PDB:6e86]
- H3C1, SIRT6 [PDB; PDB:3zg6, PDB:5y2f]
- KDM5A, H3C1 [PDB; PDB:5c11, PDB:7klr]
- KDM6B, H3C1 [PDB; PDB:6f6d, PDB:5oy3]
- H3C1, MORC3 [PDB; PDB:5svy, PDB:5svx]
- H3C1, SETD2 [PDB; PDB:5v22, PDB:5v21]
- DNMT1, RPS27A x2, H3C1 [PDB; PDB:5wvo]
- H3C1, EHMT1 x2 [PDB; PDB:4i51, PDB:3b95]
- HLA-C, KIR2DL3, B2M, H3C1 [PDB; PDB:6pag]
- PHF1 x4, H3C1 x4 [PDB; PDB:6wav, PDB:2m0o]
- BCL9 x2, H3C1 x2, PYGO1 x2 [PDB; PDB:2vpg]
- BRD4 x2, H3C1 x2 [PDB; PDB:5nnd, PDB:5nnc]
- YWHAZ x2, H3C1 x2 [PDB; PDB:2c1j, PDB:2c1n]
- H3C1 x3, KMT2A x3 [PDB; PDB:3lqi, PDB:3lqj]
- SP100 x2, H3C1 x2 [PDB; PDB:5fb0, PDB:5fb1]
- H3C1 x6, CDYL2 x6 [PDB; PDB:6v3n, PDB:6v2h]
- H3C1 x2, HDGFL3 x2 [PDB; PDB:6iit, PDB:6iis]
- H3C1, BPTF x3 [PDB; PDB:2ri7, PDB:2fsa, PDB:6aze]
- EED x2, H3C1 x4, SUZ12 x2, EZH1 x2 [PDB; PDB:7td5]
- H3C1, DNMT3A x2 [PDB; PDB:4qbr, PDB:4qbs, PDB:4qbq]
- H3C1 x4, TAF3 x4 [PDB; PDB:5wxg, PDB:5c13, PDB:5wxh]
- H3C1 x2, CBX1 x2 [PDB; PDB:6d07, PDB:5t1g, PDB:6d08]
- BIRC5, H3C1, CDCA8, INCENP [PDB; PDB:6yif, PDB:6yih]
- HLA-C x2, KIR2DL2 x2, B2M x2, H3C1 x2 [PDB; PDB:6pa1]
- TRIM24 x2, H3C1 x2 [PDB; PDB:3o37, PDB:3o35, PDB:3o34]
- H3C1 x2, TRIM33 x2 [PDB; PDB:3u5p, PDB:3u5o, PDB:3u5n]
- H3C1 x2, YEATS2 x2 [PDB; PDB:5xnv, PDB:6lsd, PDB:5iql]
- TLE-Histone H3 complex: H3C1, TLE1 [CORUM; PMID 9334241]
- CHD1 x3, H3C1 [PDB; PDB:2b2w, PDB:2b2t, PDB:2b2u, PDB:2b2v]
- EED x4, H3C1 x4, SUZ12 x4, EZH2 x4, JARID2 x4 [PDB; PDB:5hyn]
- H3C1 x2, SIRT5 x2 [PDB; PDB:4f4u, PDB:3rig, PDB:3riy, PDB:4f56]
- H3C1 x2, KAT6A x2 [PDB; PDB:4lk9, PDB:4lka, PDB:4llb, PDB:3v43]
- H3C1, SETDB1 [PDB; PDB:6bhd, PDB:6bhh, PDB:6bhi, PDB:6bhe, PDB:6bhg]
- H3C1, DPF3 x2 [PDB; PDB:2kwj, PDB:5i3l, PDB:5szb, PDB:5szc, PDB:2kwk]
- EED, H3C1, RBBP4, SUZ12 x2, EZH2, H3-4, AEBP2, JARID2 [PDB; PDB:8vmi]
- EED, H3C1, RBBP4, SUZ12, EZH2, AEBP2, JARID2 [PDB; PDB:8vnv, PDB:8vml]
- H3C1 x2, UHRF1 x2 [PDB; PDB:2lgg, PDB:3zvy, PDB:3sou, PDB:3sow, PDB:3asl]
- KDM1A, H3C1, RCOR1 [PDB; PDB:2x0l, PDB:5h6r, PDB:5x60, PDB:5h6q, PDB:2uxn]
- YEATS4 x4, H3C1 [PDB; PDB:8iiy, PDB:8i60, PDB:8ij0, PDB:8iiz, PDB:5xtz, PDB:5vnb]
- WDR5 x2, H3C1 x2 [PDB; PDB:4a7j, PDB:2co0, PDB:7cfq, PDB:2cnx, PDB:7cfp, PDB:8hmx]
- KDM4A x2, H3C1 x2 [PDB; PDB:2ox0, PDB:6hgt, PDB:2ot7, PDB:2oq6, PDB:3u4s, PDB:5d6y]
- H3C1 x2, MLLT1 x2 [PDB; PDB:7x88, PDB:7x8b, PDB:9ehi, PDB:5j9s, PDB:7x8g, PDB:7x8f]
- H3C1 x2, EHMT2 x2 [PDB; PDB:5jin, PDB:5jj0, PDB:5t0k, PDB:5jhn, PDB:5jiy, PDB:5t0m]
- TLE-Histone H3 complex: H3C1, H3-3A, TLE1, TLE2, TLE3, TLE4, H3C15 [Compleat; PMID 9334241]
- MLLT3 x8, H3C1 x8 [PDB; PDB:2ndf, PDB:6ls6, PDB:6mil, PDB:5hjb, PDB:6mim, PDB:2ndg, PDB:5hjd]
- BIRC5 x2, H3C1 x2 [PDB; PDB:4a0n, PDB:3uee, PDB:4a0j, PDB:3uef, PDB:7lbp, PDB:7lbk, PDB:3uii, PDB:7lbq]
- ASF1-interacting protein complex: HIRA, H3C1, CHAF1A, CHAF1B, ASF1B, ASF1A [CORUM, Compleat; PMID 15664198]
- ASF1-histone containing complex: CHEK2, NASP, ST13, H3C1, CHAF1B, ASF1B, ASF1A [CORUM, Compleat; PMID 15664198]
- Emerin regulatory complex: HDAC3, BANF1, RBL1, EMD, ACTB, H3C1, H1-1, HDAC1, LMO7 [CORUM, Compleat; PMID 17620012]
- Emerin complex 24: LMNA, RB1, LMNB1, MCM4, MCM2, EMD, H3C1, HNRNPU, H1-1, C1QBP, RBL2, NMI, MCM6, SAP130, BANF2 [CORUM, Compleat; PMID 17620012]
- Emerin complex 32: SAP18, HDAC3, LMNB1, RBL1, EMD, ACTB, H3C1, RBL2, SMARCB1, TRIM28, NMI, HDAC1, SPTAN1, CHD4, SMARCC2, SMARCC1, TBL1Y, TBL1XR1, DPY30, BANF2, MED4, RCOR1 [CORUM, Compleat; PMID 17620012]
- HT_SC_Cluster13: DNM1L, BTAF1, SMARCA5, PIAS1, PIAS2, ACTL6A, H2AC4 x2, H2AC11 x5, H2AX, H2AC7, SMARCA1, ACTR1B, DNM2, SMARCA2, SMARCA4, ACTR1A, H3C1, DNM1, SMARCB1, H2AC20, ZRANB3, H2AC18 x2, SMARCD3, H2AC25, PBRM1, H2AC21, PIAS4, ZMIZ2, SMARCC2, SMARCC1, SMARCD2, H2AC6, SMARCD1, H2AC12, H2AC1, H2AC14, H2AJ, SMARCAL1, ZMIZ1, DNM3, PIAS3 [Compleat]

Subunit: H3C11